Cerebral Folate Deficiency Syndrome: Early Diagnosis, Intervention and Treatment Strategies
Cerebral Folate Deficiency Syndrome: Early Diagnosis, Intervention and Treatment Strategies. Vincent Th. Ramaekers, et al. Nutrients. 2022 Aug;14(15):3096. PMC9370123, F2

Pathways of folate metabolism after FRα mediated flux of 5-methyl-tetrahydrofolate (5-methyl THF) across the choroid plexus into the CSF and then to the brain. Inside neurons, most methyl-THF will be stored while a proportion actively participates in metabolism. Methyl-THF transfers its methyl group to the B12-dependent methionine synthase (MS) enzyme, converting homocysteine to methionine. In the methionine cycle methionine is the precursor of the universal methyl-donor SAM, used in more than 100 methylation reactions. In the remethylation cycle, tetrahydrofolate (THF) receives a mono-carbon group from serine and is converted to 5,10-methylene THF. Part of 5,10-methylene THF is reduced by methylene-THF reductase (MTHFR B2) to 5-methyl-THF, while another portion is used to produce thymidine or is converted to 10-formyl THF, needed for purine synthesis. On the left side of the picture, the purine metabolite GTP serves as substrate for the GTP-cyclohydrolase I enzyme (GTPCH) to produce tetrahydrobiopterin (BH4), which is the co-factor for enzymes producing dopamine, serotonin and NO. At the upper right of the figure the transsulfuration pathway is shown. It converts accumulated homocysteine to the antioxidant glutathione to ameliorate oxidative stress. Abbreviations: BH4: tetrahydrobiopterin; D2: dopamine-2 receptor; GTP: Guanosine Tri Phosphate; NO: Nitric oxide; NOS: Nitric oxide synthase; RFC1: Reduced Folate Carrier-1; ROS: reactive oxygen species; TH: Tyrosine hydroxylase; TPH2: neuronal Tryptophane hydroxylase; 5HT2a: serotonin 2A receptor; SAM: S-adenosyl methionine; SAH: S-adenosyl homocysteine.

Automatic matches of the figure's words to Homo sapiens gene names (unchecked): RFC1, TPH2, TH, MTHFR, HLA-DRB1, CBS
